Pathway figure: Cowpea Kinome: Genomic and Transcriptomic Analysis Under Biotic and Abiotic Stresses
Paper: The Cowpea Kinome: Genomic and Transcriptomic Analysis Under Biotic and Abiotic Stresses. José Ribamar Costa Ferreira-Neto, et al. Front Plant Sci. 2021;12:667013. PMC8238008, F9

Caption: Biological process enriched for T25 up-regulated VuPKs showing the interaction network (colored lines) of the associated elements (proteins). The colored dots (green, black, and red) in the protein Uniprot ID correspond to the fold-change log (log2FC) found in the present study and are according to the presented scale. The colors of the lines are associated with the colors of the central nodes that contain the abbreviation of the enriched biological process. Different colored lines connected to a given protein (colored dots—red, black, or green) indicate that this protein participates in different enriched processes. Central nodes with the border highlighted in black represent GO terms associated with the biotic stress response. T25, ‘RD25 vs. Cont.25’; GO terms enriched (AT, auxin transport; CC, cellular response to chitin; CA, cold acclimation; DR, defense response; DB, defense response to bacterium; DO, defense response to oomycetes; PA, positive regulation of abscisic acid-activated signaling pathway; PS, positive regulation of response to salt stress; PH, potassium ion homeostasis; RC, response to cold; RM, response to mannitol; RO, response to osmotic stress; RW, response to wounding; RD, root dehydration; Cont., control). Adapted from NeVOmics tool output.
